Target: EPDR1
Organism: Homo sapiens
Identifier: Q9UM22
Protein name: Mammalian ependymin-related protein 1

Regulation collected from pathway and interaction resources:
1. AR (Androgen receptor) regulates transcription of EPDR1 [HTRIdb; PMID 20610535]
2. Binding partners, no direction known: UBQLN4 [HPRD, SPIKE; PMID 16713569]

Intercellular roles and location: ecm, extracellular, intracellular, secreted, transmembrane